A KEGG ortholog group

[Functional classification]
* KEGG Orthology (KO) > Brite Hierarchies > Protein families: genetic information processing > Membrane trafficking
* KEGG Orthology (KO) > Brite Hierarchies > Protein families: genetic information processing > Ubiquitin system
* Membrane trafficking > Autophagy > ER-phagy > Other ER-phagy associated proteins
* Ubiquitin system > Ubiquitin ligases (E3) > UBL E3 ligases

The ortholog described above: E3 UFM1-protein ligase 1
KEGG ortholog K22755
Symbol: UFL1
EC: 2.3.2.-

[Genes in model organisms]
* Homo sapiens (human): UFL1
* Mus musculus (house mouse): Ufl1
* Drosophila melanogaster (fruit fly): Ufl1
* Caenorhabditis elegans (nematode): ufl-1
* Arabidopsis thaliana (thale cress): AT3G46220
* Rattus norvegicus (rat): Ufl1
* Danio rerio (zebrafish): ufl1
* Oryza sativa japonica (Japanese rice): 9266232

[Cross-references]
* GO: 0071568

[References]
* Tatsumi K et al. A novel type of E3 ligase for the Ufm1 conjugation system. J Biol Chem 285:5417-27 (2010) doi:10.1074/jbc.M109.036814
